SEED subsystem: Fe-S cluster assembly

Functional roles, each with the reactions it catalyses.

Cysteine desulfurase (EC 2.8.1.7)
  ATP + L-Tyrosine + L-Cysteine + 1-deoxy-D-xylulose5-phosphate => H2O + CO2 + PPi + AMP + L-Alanine + H+ + 4-Methyl-5--2-phosphoethyl-thiazole + 4-Hydroxy-benzylalcohol (rxn09310)

Class: Cofactors, Vitamins, Prosthetic Groups, Pigments > Fe-S clusters